MIR4749 (Homo sapiens): relations recorded in Comparative Toxicogenomics Database

MIR4749 is affected by Aflatoxin B2 alpha [PMID 30157460]; benzo[a]pyrene [PMID 30157460]; benzo[e]pyrene [PMID 30157460]; bisphenol A [PMID 31601247]; chromium(6+) [PMID 35101437]; methapyrilene [PMID 30157460].